MRPL16: pathway-derived functional interactions
Reactome functional interaction network. Organism: Homo sapiens.

MRPL16 is acted on by [catalysis, same complex, shared input] AURKAIP1, CHCHD1, DAP3, ERAL1, KGD4, MRPS10, MRPS11, MRPS12, MRPS14, MRPS15, MRPS16, MRPS17, MRPS18A, MRPS18B, MRPS18C, MRPS2, MRPS21, MRPS22, MRPS23, MRPS24, MRPS25, MRPS26, MRPS27, MRPS28, MRPS30, MRPS31, MRPS33, MRPS34, MRPS35, MRPS5, MRPS6, MRPS7, MRPS9, PTCD3.
MRPL16 is acted on by [catalysis, shared input] MTIF2, MTIF3.
MRPL16 is functionally linked, without direction, to [same complex, shared input] GFM1, GFM2, MRPL58, MRRF, MTRF1L, TUFM.
MRPL16 is functionally linked, without direction, to [same complex] GADD45GIP1, MRPL1, MRPL10, MRPL11, MRPL12, MRPL13, MRPL14, MRPL15, MRPL17, MRPL18, MRPL19, MRPL2, MRPL20, MRPL21, MRPL22, MRPL23, MRPL24, MRPL27, MRPL28, MRPL3, MRPL30, MRPL32, MRPL33, MRPL34, MRPL35, MRPL36, MRPL37, MRPL38, MRPL39, MRPL4, MRPL40, MRPL41, MRPL42, MRPL43, MRPL44, MRPL45, MRPL46, MRPL47, MRPL48, MRPL49, MRPL50, MRPL51, MRPL52, MRPL53, MRPL54, MRPL55, MRPL57, MRPL9, OXA1L.